Pathway figure: Post-excision Events in Human Nucleotide Excision Repair
Paper: Post-excision Events in Human Nucleotide Excision Repair. Michael G. Kemp, et al. Photochem Photobiol. ;93(1):178-191. PMC5315629, Figure 3
Automatic matches of the figure's words to Homo sapiens gene names (unchecked): PCNA, XRCC1, POLK, RAD18, LIG3

Caption: RPA is thought to remain bound to the single-stranded DNA excision gap along with XPG, which contains a domain that may facilitate the recruitment of the DNA polymerase clamp protein PCNA to the gap. PCNA is then loaded onto the primer-template junction by either the canonical RFC complex or the CTF18-RFC complex and may undergo ubiquitination by Rad18. Depending on the particular RFC that was utilized and the ubiquitination status of PCNA, Polymerases ε, δ, or κ are then recruited to gap to carry out gap filling DNA synthesis. Polymerases δ and κ carry out approximately half of repair synthesis as part the same pathway, whereas polymerase ε functions independently to carry out the remaining gap filling. The remaining nick is sealed by either DNA Ligase I (Lig I) or the XRCC1-Lig III complex.
